Metabolism and Physiological Effects of N-Acetylvaline (SMP0126701, PW128305)

Organism: Homo sapiens
Category: Metabolite Pathway / Metabolic

Summary:
N-Acetyl-L-valine or N-Acetylvaline, belongs to the class of organic compounds known as N-acyl-alpha amino acids. N-acyl-alpha amino acids are compounds containing an alpha amino acid which bears an acyl group at its terminal nitrogen atom. N-Acetylvaline can also be classified as an alpha amino acid or a derivatized alpha amino acid. Technically, N-Acetylvaline is a biologically available N-terminal capped form of the proteinogenic alpha amino acid L-valine. N-acetyl amino acids can be produced either via direct synthesis of specific N-acetyltransferases or via the proteolytic degradation of N-acetylated proteins by specific hydrolases. N-terminal acetylation of proteins is a widespread and highly conserved process in eukaryotes that is involved in protection and stability of proteins. The substrate specificities of different NAT enzymes are mainly determined by the identities of the first two N-terminal residues of the target protein. The human NatA complex co-translationally acetylates N-termini that bear a small amino acid (A, S, T, C, and occasionally V and G). In addition to the NAT enzymes and protein-based acetylation, N-acetylation of free valine can also occur. Excessive amounts N-acetyl amino acids including N-acetylvaline(as well as N-acetylglycine, N-acetylserine, N-acetylmethionine, N-acetylglutamate, N-acetylalanine, N-acetylleucine and smaller amounts of N-acetylglutamine, N-acetylisoleucine, and N-acetylthreonine) can be detected in the urine with individuals with acylase I deficiency, a genetic disorder. Many N-acetylamino acids, including N-acetylthreonine, are classified as uremic toxins if present in high abundance in the serum or plasma. Uremic toxins are a diverse group of endogenously produced molecules that, if not properly cleared or eliminated by the kidneys, can cause kidney damage, cardiovascular disease and neurological deficits. N-acetyltransferase (NAT) is an enzyme that catalyzes the transfer of acetyl groups from acetyl-CoA to arylamines, arylhydroxylamines and arylhydrazines.

Proteins:
N-alpha-acetyltransferase 15, NatA auxiliary subunit (NAA15, Q9BXJ9)

Compounds and other labels in the diagram:
Acetyl-CoA; Coenzyme A; L-Valine; N-Acetylvaline; Protein

References:
PMID 26317986, PMID 34986597, PMID 16465618, PMID 20613759